Reaction: (4Z,7Z,10Z,13Z,16Z,19Z)-docosahexaenoate + O2 = (7S)-hydroperoxy-(4Z,8E,10Z,13Z,16Z,19Z)-docosahexaenoate
Mass and charge balanced.
Compounds:
- (4Z,7Z,10Z,13Z,16Z,19Z)-docosahexaenoate (MNXM7161; chebi:77016), C22H31O2, charge -1, SMILES CC/C=C\C/C=C\C/C=C\C/C=C\C/C=C\C/C=C\CCC(=O)[O-]
- O2 (MNXM735438; chebi:15379), O2, charge 0, SMILES O=O
- (7S)-hydroperoxy-(4Z,8E,10Z,13Z,16Z,19Z)-docosahexaenoate (MNXM748127; chebi:156049), C22H31O4, charge -1, SMILES CC/C=C\C/C=C\C/C=C\C/C=C\C=C\[C@H](C/C=C\CCC(=O)[O-])OO

The same reaction in each source database:
- MetaCyc: (4Z,7Z,10Z,13Z,16Z,19Z)-docosahexaenoate + dioxygen => (7S)-HpDHA
- Rhea: (4Z,7Z,10Z,13Z,16Z,19Z)-docosahexaenoate + O2 = 7-hydroperoxy-(4Z,8E,10Z,13Z,16Z,19Z)-docosahexaenoate
- Rhea: (4Z,7Z,10Z,13Z,16Z,19Z)-docosahexaenoate + O2 = (7S)-hydroperoxy-(4Z,8E,10Z,13Z,16Z,19Z)-docosahexaenoate

Names: arachidonate 5-lipoxygenase
EC numbers: 1.13.11.34 (arachidonate 5-lipoxygenase)
Source identifiers: MetaCyc RXN-23007, Rhea 62604, Rhea 64668
MetaNetX MNXR171836
